Relations of Homo sapiens UBE2V1 in Comparative Toxicogenomics Database, through Pathway Commons
This database curates links between chemicals and genes. Its gene-to-gene pairs are inferred by rule, often only because both genes are linked to the same chemical, so the cited papers may not show a direct effect.

UBE2V1 has its expression controlled by INS [PMID 28628672].
UBE2V1 has its state changed by ABCB1 [PMID 25728017, 28903495]; ALAD [PMID 16341691, 19515364, 20510440, 28903495, 30025905, 30081045]; ALDH2 [PMID 28212632, 28903495]; BACH1 [PMID 28903495, 36096218]; GCLM [PMID 25728017, 28903495]; GSTT1 [PMID 25728017, 28903495]; HECTD4 [PMID 28212632, 28903495]; MT2A [PMID 22005883, 28903495]; MYL2 [PMID 28212632, 28903495]; OGA; SLC11A2 [PMID 25483413, 28903495]; SLC4A7 [PMID 17687451, 28903495]; STIM1 [PMID 24953315, 28903495]; TRPC1 [PMID 24953315, 28903495]; VDR [PMID 19515364, 20692022, 23433214, 28903495].
UBE2V1 is affected by 3-isobutyl-1-methyl-7H-xanthine [PMID 28628672]; 4,4'-sulfonyldiphenol [PMID 28628672]; Aflatoxin B2 alpha [PMID 30157460]; Aroclor 1254 [PMID 16934159]; Arsenic [PMID 25304211]; CGP 52608 [PMID 28238834]; CH-223191 [PMID 28655636]; Delta(9)-tetrahydrocannabinol [PMID 29691375]; FR900359 [PMID 37730182]; Selenium [PMID 19244175]; Vitamin E [PMID 19244175]; acrolein [PMID 32699268, 32845096]; aflatoxin B1 [PMID 27153756]; alpha-pinene [PMID 32699268]; benzo[a]pyrene [PMID 27901495]; cadmium atom [PMID 35301059]; copper(II) sulfate [PMID 19549813]; dexamethasone [PMID 28628672]; dicrotophos [PMID 28302478]; enzyme inhibitor [PMID 23301498]; indometacin [PMID 28628672]; lead(0) [PMID 28903495]; methylmercury chloride [PMID 34089799]; ozone [PMID 32699268, 32845096, 35430440]; potassium dichromate [PMID 11678601].
UBE2V1 is affected by valproic acid [PMID 29154799]; volatile organic compound [PMID 32699268].
UBE2V1 is in a complex with RORA.